MNXR164187: L-prolyl-[peptidyl-carrier protein] dehydrogenase

Reaction: an L-prolyl-[Bmp1 prolyl-carrier protein] (MNXM1089681) + 2 an oxidized electron-transfer flavoprotein (MNXM53428) = a 1H-pyrrole-2-carbonyl-[Bmp1 prolyl-carrier protein] (MNXM1089682) + 2 a reduced electron-transfer flavoprotein (MNXM2229)
Not balanced or not checked.
Compounds:
- an L-prolyl-[Bmp1 prolyl-carrier protein] (MNXM1089681; metacycM:Bmp1-L-proline), C19H33N4O9PS*2, charge 0, SMILES [*]N[C@@H](COP(=O)([O-])OCC(C)(C)[C@@H](O)C(=O)NCCC(=O)NCCSC(=O)[C@@H]1CCC[NH2+]1)C([*])=O
- an oxidized electron-transfer flavoprotein (MNXM53428; metacycM:ETF-Oxidized), C13H10N4O2*, charge -1, SMILES [*]CN1C2=CC(C)=C(C)C=C2N=C2C(=O)[N-]C(=O)N=C21
- a 1H-pyrrole-2-carbonyl-[Bmp1 prolyl-carrier protein] (MNXM1089682; metacycM:Bmp1-pyrrole-2-carboxylate), C19H28N4O9PS*2, charge -1, SMILES [*]N[C@@H](COP(=O)([O-])OCC(C)(C)[C@@H](O)C(=O)NCCC(=O)NCCSC(=O)C1=CC=CN1)C([*])=O
- a reduced electron-transfer flavoprotein (MNXM2229; metacycM:ETF-Reduced), C13H13N4O2*, charge 0, SMILES [*]CN1C2=C(C=C(C)C(C)=C2)NC2=C1NC(=O)NC2=O
EC numbers: 1.3.8.14 (L-prolyl-[peptidyl-carrier protein] dehydrogenase)

The same reaction in each source database:
- MetaCyc RXN-19071: an L-prolyl-[Bmp1 prolyl-carrier protein] + 2 an oxidized electron-transfer flavoprotein + H+ => a 1H-pyrrole-2-carbonyl-[Bmp1 prolyl-carrier protein] + 2 a reduced electron-transfer flavoprotein
